Nitrate/nitrite sensor protein narX (narX, b1222, UniProt P0AFA2)

Organism: Escherichia coli K-12 MG1655
EC: 2.7.13.3
Location: Cell inner membrane; Multi-pass membrane protein
General function: Signal transduction mechanisms
Specific function: Acts as a sensor for nitrate/nitrite and transduces signal of nitrate availability to the narL protein and of both nitrate/nitrite to the narP protein. NarX probably activates narL and narP by phosphorylation in the presence of nitrate. NarX also plays a negative role in controlling narL activity, probably through dephosphorylation in the absence of nitrate

Metabolites
Adenosine triphosphate; ADP

Gene Ontology
Component: cell part; integral to membrane; intrinsic to membrane; membrane; membrane part
Function: adenyl nucleotide binding; adenyl ribonucleotide binding; ATP binding; binding; catalytic activity; kinase activity; molecular transducer activity; nucleoside binding; protein binding; protein dimerization activity; protein histidine kinase activity; protein kinase activity; purine nucleoside binding; signal transducer activity; transferase activity; transferase activity, transferring phosphorus-containing groups; two-component sensor activity
Process: biological regulation; cellular metabolic process; metabolic process; peptidyl-histidine phosphorylation; phosphate metabolic process; phosphorus metabolic process; phosphorylation; protein amino acid phosphorylation; regulation of biological process; regulation of cellular process; signal transduction; signal transmission; signaling process; two-component signal transduction system (phosphorelay)

References
PMID 9278503, PMID 15919996, PMID 16738553, PMID 2657652, PMID 2668029, PMID 8905232, PMID 2649492